Pathway figure: Metabolic Rewiring in Cancer: Small Molecule Inhibitors in Colorectal Cancer Therapy
Paper: Metabolic Rewiring in Cancer: Small Molecule Inhibitors in Colorectal Cancer Therapy. Domiziana Masci, et al. Molecules. 2024 May;29(9). PMC11085455, F4

Caption: De novo fatty acid synthesis pathway functions in cancer cells
